Isopentenyl diphosphate biosynthesis via DXP pathway in Thermoanaerobacter sp. (strain X514)

Class: Isoprenoid biosynthesis

Sub-pathway: isopentenyl diphosphate from 1-deoxy-D-xylulose 5-phosphate
Step 1 of 6: 1-deoxy-D-xylulose 5-phosphate reductoisomerase, gene dxr (Teth514_1654), UniProt B0K1E5, EC 1.1.1.267
  1-deoxy-D-xylulose 5-phosphate + NADPH + H(+) => 2-C-methyl-D-erythritol 4-phosphate + NADP(+) [RHEA:13717]
  Cofactors: Mg(2+), Mn(2+)
  Evidence for the pathway: by sequence model
Step 3 of 6: 4-diphosphocytidyl-2-C-methyl-D-erythritol kinase, gene ispE (Teth514_0599), UniProt B0K474, EC 2.7.1.148
  4-CDP-2-C-methyl-D-erythritol + ATP = 4-CDP-2-C-methyl-D-erythritol 2-phosphate + ADP + H(+) [RHEA:18437]
  Function: Catalyzes the phosphorylation of the position 2 hydroxy group of 4-diphosphocytidyl-2C-methyl-D-erythritol.
  Evidence for the pathway: by sequence model
Step 6 of 6: 4-hydroxy-3-methylbut-2-enyl diphosphate reductase, gene ispH (Teth514_1606), UniProt B0K197, EC 1.17.7.4
  isopentenyl diphosphate + 2 oxidized [2Fe-2S]-[ferredoxin] + H2O = (2E)-4-hydroxy-3-methylbut-2-enyl diphosphate + 2 reduced [2Fe-2S]-[ferredoxin] + 2 H(+) [RHEA:24488]
  dimethylallyl diphosphate + 2 oxidized [2Fe-2S]-[ferredoxin] + H2O = (2E)-4-hydroxy-3-methylbut-2-enyl diphosphate + 2 reduced [2Fe-2S]-[ferredoxin] + 2 H(+) [RHEA:24825]
  Cofactors: [4Fe-4S] cluster
  Evidence for the pathway: by sequence model
